Regulated operon: gudB
Organism: Bacillus subtilis 168
Source: DBTBS 4.1

Genes
Genes Synonyms Direction Genome position Function COG ID
gudB ypcA - 2402067..2403350 COG0334E

Operon evidence: Genome analysis
Reference: Belitsky BR & Sonenshein AL (1998)

Promoters

Binding factor Regulation Location Absolute position Binding seq.(cis-element) Experimental evidence
SigA Promoter -43:+7 2403390..2403439 TTTATTCTATGCACAGATCATATGAAGGTGTATACTATTCTCTGAAAGGG Belitsky BR & Sonenshein AL (1998): PE

Terminator

Terminator sequence Absolute position Position from stop codon Free energy [kcal/mol] Downstream of
TTGCATAAAAATAAAAAATCTCCTATGATAAAATAGGAGATTTTTTTATTCGGAA
                  >>>>>>>>      <<<<<<<<
2402018..2402039
28..49
-12.7
gudB
